Quantitative systems pharmacology of interferon alpha administration: A multi-scale approach
Quantitative systems pharmacology of interferon alpha administration: A multi-scale approach. Priyata Kalra, et al. PLoS One. 2019;14(2):e0209587. PMC6374012, F1

The key steps of the pathway in response to IFN-α are highlighted here. IFN binds to the receptor and activates JAK1 and TYK2, which subsequently activate the STATs in the cytoplasm, all by phosphorylation. The phosphorylated STATs and IRF9 form the transcription complex ISGF3, which translocates to the nucleus, where it activates hundreds of ISGs, including IRF9, Mx2 and SOCS1.

Automatic matches of the figure's words to Homo sapiens gene names (unchecked): JAK1, TYK2, STAT2, STAT1, SOCS1, TK2
Automatic matches of the figure's words to Mus musculus gene names (unchecked): Ifna, Jak1, Tyk2, Stat2, Stat1, Socs1, Irf9, Tk2
